SynGO synapse annotation of Slc9a6
Organism: Mus musculus
Type: Gene Ontology causal activity model
Rationale: Fig 4A-C & TableS5: Endogenous WT NHE6 colocalizes strongly with the GluA1 subunit of AMPARs. However, this overlap is significantly attenuated in neurons expressing NHE6ΔES-mCh (SLC9A6 KO) and is accompanied by a significant decrease in GluA1 puncta at spines, indicating that the ΔES mutant deters the trafficking of GluA1 to excitatory synapses. Fig 4D-E: To investigate if the decrease in GluA1 levels in NHE6ΔES mutant is due to enhanced trafficking of GluA1 receptors to lysosomes, neurons were co-transfected with EGFP and influenza virus hemagglutinin (HA)-tagged constructs of NHE6 WT or ΔES to allow for double immunolabeling of the lysosomal marker LAMP1 and GluA1. Interestingly, in NHE6ΔES-HA-expressing cells, there was greater colocalization between LAMP1 and GluA1 compared to neurons expressing NHE6WT-HA. This finding implies that NHE6ΔES mutant preferentially targets GluA1 to lysosomal compartments rather than recycling endosomes. To investigate if NHE6ΔES mutant's role in AMPAR trafficking has an effect on glycine-mediated LTP, neurons were cotransfected with tdTomato (tdT) and N-terminal fused pH-sensitive superecliptic pHluorin (SEP)-GluA1 (sGluA1) alone, or with HA-tagged NHE6 WT or ΔES. Then they were subjected to a glycine-mediated chemical LTP (gly-ChemLTP) protocol to emulate NMDA receptor (NMDAR)-dependent LTP induction at Schaffer collateral-CA1 synapses in the hippocampus. Fig5A-C: 20 minutes following gly-ChemLTP induction in tdT control- and NHE6WT-HA-transfected neurons, a significant increase in the number of spines containing sGluA1 and upregulation of their puncta in the heads of these spines compared to unstimulated sister control cultures was observed. In contrast, gly-ChemLTP stimulation in NHE6ΔES-HA-expressing neurons did not show an increase in sGluA1 localization at spines or within the spine head compared to unstimulated controls. Fig S2A: To verify the NMDAR dependency of this protocol, additional sister NHE6WT-HA-expressing cultures were subjected to gly-ChemLTP supplemented with (RS)-3-(2-carboxypiperazin-4-yl)-propyl-1-phosphonic acid ((RS)-CPP), a potent NMDAR antagonist. As expected, these cells did not show an upregulation of sGluA1 puncta at spines or in spine heads. To summarise, NHE6ΔES mutant prevents GluA1 trafficking to spines and impairs the insertion of AMPARs at the cell surface following NMDAR-dependent LTP signifying a regulatory role in maintaining postsynaptic membrane AMPAR levels.. Experimental description: The long transcript splice-variant of human NHE6 (NHE6v1; NCBI refseq NM_001042537) was cloned from a human brain Matchmaker cDNA library (Clontech) using PCR methodology and was engineered to contain the influenza virus hemagglutinin (HA) (YPYDVPDYAS) epitope at its extreme C-terminal end. This construct was termed wild-type NHE6-HA (NHE6WT-HA) and inserted into the HindIII and XbaI sites of the mammalian expression vector pcDNA3 (Invitrogen), as described previously (Ilie et al., 2014). NHE6-HA was then used as a template to engineer the double deletion mutation of amino acids E287 and S288 (ΔE287/S288, ΔES) by PCR mutagenesis. mCherry fluorescent protein (mCh) C-terminal-tagged forms of NHE6 WT and ΔES mutant were constructed by insertion between the XhoI and HindIII restriction sites of the pAcGFP1-N1 vector (BD Biosciences Clontech, Palo Alto, CA). The In vitro experiments were performed on primary hippocampal cultures prepared from early postnatal C57BL/6 mice.
Gene products: Slc9a6

Annotated activities:
1. activity of Slc9a6 [PMID 31175985]
   part of: regulation of postsynaptic membrane neurotransmitter receptor levels (occurs in Schaffer collateral - CA1 synapse) [PMID 31175985]

2. activity of Slc9a6 [PMID 31175985]
   part of: regulation of postsynaptic membrane neurotransmitter receptor levels (occurs in glutamatergic synapse (part of hippocampal formation)) [PMID 31175985]